MNXR113227: dTDP-3-amino-3,6-dideoxy-alpha-D-galactopyranose:2-oxoglutarate aminotransferase

Reaction: 2-oxoglutarate + dTDP-3-amino-3,6-dideoxy-alpha-D-galactopyranose = dTDP-3-dehydro-6-deoxy-alpha-D-galactose + L-glutamate
Mass and charge balanced.
Compounds:
- 2-oxoglutarate (MNXM1368744; chebi:16810), C5H4O5, charge -2, SMILES O=C([O-])CCC(=O)C(=O)[O-]
- dTDP-3-amino-3,6-dideoxy-alpha-D-galactopyranose (MNXM2117; chebi:63305), C16H26N3O14P2, charge -1, SMILES CC1=CN([C@H]2C[C@H](O)[C@@H](COP(=O)([O-])OP(=O)([O-])O[C@H]3O[C@H](C)[C@H](O)[C@H]([NH3+])[C@H]3O)O2)C(=O)NC1=O
- dTDP-3-dehydro-6-deoxy-alpha-D-galactose (MNXM3014; chebi:63303), C16H22N2O15P2, charge -2, SMILES CC1=CN([C@H]2C[C@H](O)[C@@H](COP(=O)([O-])OP(=O)([O-])O[C@H]3O[C@H](C)[C@H](O)C(=O)[C@H]3O)O2)C(=O)NC1=O
- L-glutamate (MNXM741173; chebi:29985), C5H8NO4, charge -1, SMILES [NH3+][C@@H](CCC(=O)[O-])C(=O)[O-]
EC numbers: 2.6.1.90 (dTDP-3-amino-3,6-dideoxy-alpha-D-galactopyranose transaminase)

The same reaction in each source database:
- KEGG R09824 (dTDP-3-amino-3,6-dideoxy-alpha-D-galactopyranose:2-oxoglutarate aminotransferase): dTDP-3-amino-3,6-dideoxy-alpha-D-galactopyranose + 2-Oxoglutarate <=> dTDP-3-dehydro-6-deoxy-alpha-D-galactopyranose + L-Glutamate
- MetaCyc RXN-12811: dTDP-3-amino-3,6-dideoxy-alpha-D-galactopyranose + 2-oxoglutarate <=> dTDP-3-dehydro-6-deoxy-alpha-D-galactopyranose + L-glutamate
- Rhea 31619: dTDP-3-amino-3,6-dideoxy-alpha-D-galactopyranose + 2-oxoglutarate = dTDP-3-dehydro-6-deoxy-alpha-D-galactose + L-glutamate
- ModelSEED rxn16665 (dTDP-3-amino-3,6-dideoxy-alpha-D-galactopyranose:2-oxoglutarate aminotransferase; R09824; dTDP-3-amino-3,6-dideoxy-alpha-D-galactopyranose transaminase; fdtB (gene name)): 2-Oxoglutarate + dTDP-3-amino-3,6-dideoxy-alpha-D-galactopyranose = L-Glutamate + dTDP-3-dehydro-6-deoxy-alpha-D-galactopyranose
